PLA-I{gamma}1, phospholipase A1-Igamma1 (Arabidopsis thaliana)

Lipid-related gene in the LIPID MAPS Proteome Database (LMP010860). Gene ID 837191. UniProt Q941F1.

Synonyms: F4H5.11; F4H5_11; phospholipase A I gamma 1; PLA-I{gamma}1
Summary: Encodes a lipase that hydrolyzes phosphatidylcholine, glycolipids as well as triacylglycerols.
GO function: hydrolase activity (IEA)
GO process: lipid metabolic process (IEA)
Domains: Alpha/Beta hydrolase fold; Fungal lipase-like domain